An enzyme

Reaction:
(1) donor + H2O2 = oxidized donor + 2 H2O
(2) 2 H2O2 = O2 + 2 H2O

Reactions in KEGG:
Methanol + Hydrogen peroxide <=> Formaldehyde + 2 H2O (R00602)
L-Phenylalanine + Oxygen <=> 2-Phenylacetamide + CO2 (R00698)
Coniferyl alcohol <=> Guaiacyl lignin (R02596)
2 3-Hydroxyanthranilate + 4 Oxygen <=> Cinnavalininate + 2 Superoxide + 2 Hydrogen peroxide + 2 H+ (R02670)
Sinapyl alcohol <=> Syringyl lignin (R03919)
4-Coumaryl alcohol <=> p-Hydroxyphenyl lignin (R04007)
5-Hydroxyconiferyl alcohol <=> 5-Hydroxy-guaiacyl lignin (R07443)
Isoniazid + Hydrogen peroxide <=> Isonicotinoyl radical + Diimine + 2 H2O (R11906)
Reduced acceptor + Hydrogen peroxide <=> Acceptor + 2 H2O (R03532)
2 Hydrogen peroxide <=> Oxygen + 2 H2O (R00009)

Substrates:
donor; H2O2

Products:
oxidized donor; H2O; O2

Pathways:
Phenylalanine metabolism (map00360)
Tryptophan metabolism (map00380)
Phenylpropanoid biosynthesis (map00940)
Drug metabolism - other enzymes (map00983)
Metabolic pathways (map01100)
Biosynthesis of secondary metabolites (map01110)

The enzyme described above: catalase-peroxidase
EC 1.11.1.21
Class: Oxidoreductases > Acting on a peroxide as acceptor > Peroxidases
Systematic name: donor:hydrogen-peroxide oxidoreductase
Also called: katG (gene name)

Comment:
Differs from EC 1.11.1.7, peroxidase in having a relatively high catalase (EC 1.11.1.6) activity with H2O2 as donor, releasing O2; both activities use the same heme active site. In Mycobacterium tuberculosis it is responsible for activation of the commonly used antitubercular drug, isoniazid.

Orthologs:
catalase-peroxidase (katG, K03782): E. coli katG

History:
EC 1.11.1.21 created 2011

References:
Loewen PC et al. Genetic mapping of katG, a locus that affects synthesis of the bifunctional catalase-peroxidase hydroperoxidase I in Escherichia coli. J Bacteriol 162:661-7 (1985) PMID:3886630
Hochman A and Goldberg I. Purification and characterization of a catalase-peroxidase and a typical catalase from the bacterium Klebsiella pneumoniae. Biochim Biophys Acta 1077:299-307 (1991) PMID:2029529
Fraaije MW et al. Purification and characterization of an intracellular catalase-peroxidase from Penicillium simplicissimum. Eur J Biochem 235:192-8 (1996) PMID:8631329
Bertrand T et al. Crystal structure of Mycobacterium tuberculosis catalase-peroxidase. J Biol Chem 279:38991-9 (2004) PMID:15231843
Vlasits J et al. Mechanisms of catalase activity of heme peroxidases. Arch Biochem Biophys 500:74-81 (2010) PMID:20434429
